DEFB122 (Homo sapiens): relations recorded in Comparative Toxicogenomics Database

DEFB122 is affected by aflatoxin B1 [PMID 27153756]; benzo[a]pyrene [PMID 27901495].